FANCI: innate immunity interactions
Curated in InnateDB. Organism: Homo sapiens.

- APP interacts with FANCI (physical association). protein array, PMID 21832049